YWHAE (tyrosine 3-monooxygenase/tryptophan 5-monooxygenase activation protein, epsilon polypeptide)
Signalling relations curated in SPIKE. Organism: Homo sapiens.

Member of: 14-3-3 (family)
Interacts with: SH3BP4 (Y2H) [PMID 20936779]; CALM1 (IP) [PMID 16189514]; CDKN1B (IP) [PMID 16189514]; CHAF1A (Y2H) [PMID 20936779]; DYRK1A [PMID 15369779]; ATXN1 (IP) [PMID 12757707, 16713569]; ARAF (Y2H) [PMID 20936779]; TLK1 (Y2H) [PMID 20936779]; GPRIN2 (IP) [PMID 16189514]; MARK2 (Y2H) [PMID 17145710]; ANKHD1-EIF4EBP3 (Y2H) [PMID 20936779]; MARK3 (Y2H) [PMID 17145710]; GRAP2 (IP) [PMID 16189514]; BAD (IP) [PMID 16189514]; ITPRID2 (Y2H) [PMID 20936779]; H2AX (IP) [PMID 20000738]; CDC25A (IP) [PMID 14559997, 16189514]; MARK4 (Y2H) [PMID 17145710]; RAP1GAP2 (Y2H) [PMID 20936779]; CDC25B [PMID 12871587]; RASAL3 (Y2H) [PMID 20936779]; RAF1 (IP) [PMID 16189514]; NDEL1 (IP) [PMID 16189514]; HDAC4 (Y2H) [PMID 20936779]; HIVEP2 (Y2H) [PMID 20936779]
Interacts with: SORBS2 (Y2H) [PMID 16189514, 17145710]; CDK16 (IP) [PMID 16189514]; IGF1R [PMID 9111084]; FAM13B (Y2H) [PMID 20936779]; MAP3K1 (Y2H) [PMID 14743216, 17145710]; SRC (IP) [PMID 16189514]; WNK1 (Y2H) [PMID 20936779]; PRKCG [PMID 15459208]; TSC2 [PMID 12438239]; MSL2 (Y2H) [PMID 20936779]; COX2 (Y2H) [PMID 20936779]; ZNF839 (Y2H) [PMID 20936779]; CASP3 (IP) [PMID 12657644, 16189514]; RIN1 (IP) [PMID 9144171, 16189514]; TGFB1 (IP) [PMID 16189514]; IRAG2 (Y2H) [PMID 20936779]; CGNL1 (Y2H) [PMID 20936779]; ARHGEF2 (IP) [PMID 16189514]; KIF1C (IP) [PMID 16189514]; HDAC9 (Y2H) [PMID 20936779]; PNLIP (Y2H) [PMID 20936779]; DISC1 (Y2H) [PMID 17145710]; MDM4 (IP) [PMID 16511560]; MAP3K5 (Y2H) [PMID 17145710]; KRT18 (IP) [PMID 16189514]
Interacts with: MYH10 (Y2H) [PMID 20936779]; TBC1D3F (Y2H) [PMID 20936779]; KIAA0232 (Y2H) [PMID 20936779]; SIK1 (Y2H) [PMID 17145710]; EGFR (Y2H) [PMID 17145710]; TAB2 (Y2H) [PMID 14743216, 17145710]; CEP95 (Y2H) [PMID 20936779]; ABL1 (Y2H) [PMID 17145710]; IRS1 (Y2H) [PMID 9111084]; TFDP2 (IP) [PMID 16482218]; MAP3K3 (IP) [PMID 14743216, 16189514]; BEX3 (IP) [PMID 16189514]; ADRM1 (IP) [PMID 16990800]; CAP2 (Y2H) [PMID 20936779]; YWHAZ (IP) [PMID 16376338]; YWHAG (Y2H) [PMID 20936779]; YWHAH (Y2H) [PMID 20936779]; RGS3 (IP) [PMID 16189514]; YWHAQ (Y2H) [PMID 20936779]; CDK14 (Y2H) [PMID 17145710]; WWTR1 (IP) [PMID 16189514]; RIPK3 (Y2H) [PMID 14743216, 17145710]; MARK1 (Y2H) [PMID 17145710]; YWHAB (Y2H) [PMID 20936779]